Sco-GEM: 2-chloroacrylate degradation I
Organism: Streptomyces coelicolor A3(2)
1 reaction and 5 genes.
The model file names no subsystems; reactions are grouped by the subsystem or pathway that their identifiers have in BiGG, VMH, KEGG or MetaCyc, so a group may be only a fragment of its pathway.

1. 2-chloroacrylate reductase (2CLRED), EC 1.3.1.103
   2-chloroacrylate + H+ + Nicotinamide adenine dinucleotide phosphate - reduced → (S)-2-chloropropanoate + Nicotinamide adenine dinucleotide phosphate  (cytoplasm)
   Genes: G_SCO3823 [SCO3823] or G_SCO1199 [SCO1199] or G_SCO4266 [SCO4266] or G_SCO0780 [SCO0780] or G_SCO5073 [SCO5073]